MNXR202291: reaction in the MetaNetX namespace

Reaction: 2 holo-[ACP] (MNXM1091285) + diphosphate (MNXM11) + 2 NADP(+) (MNXM5) + AMP (MNXM728294) + (2S)-2,6-bis[(3R)-3-isocyanobutanamido]hexan-1-ol (MNXM745248) = L-lysine (MNXM1364268) + 2 (3R)-3-isocyanylbutanoyl-[ACP] (MNXM1563401) + ATP (MNXM3) + 2 NADPH (MNXM738702)
Not balanced or not checked.
Compounds:
- holo-[ACP] (MNXM1091285; rheaG:9685)
- diphosphate (MNXM11; chebi:33019), HO7P2, charge -3, SMILES [H]OP(=O)([O-])OP(=O)([O-])[O-]
- NADP(+) (MNXM5; chebi:58349), C21H25N7O17P3, charge -3, SMILES NC(=O)C1=CC=C[N+]([C@@H]2O[C@H](COP(=O)([O-])OP(=O)([O-])OC[C@H]3O[C@@H](N4C=NC5=C4N=CN=C5N)[C@H](OP(=O)([O-])[O-])[C@@H]3O)[C@@H](O)[C@H]2O)=C1
- AMP (MNXM728294; chebi:456215), C10H12N5O7P, charge -2, SMILES NC1=NC=NC2=C1N=CN2[C@@H]1O[C@H](COP(=O)([O-])[O-])[C@@H](O)[C@H]1O
- (2S)-2,6-bis[(3R)-3-isocyanobutanamido]hexan-1-ol (MNXM745248; chebi:194108), C16H26N4O3, charge 0, SMILES [C-]#[N+][C@H](C)CC(=O)NCCCC[C@@H](CO)NC(=O)C[C@@H](C)[N+]#[C-]
- L-lysine (MNXM1364268; chebi:32551), C6H15N2O2, charge 1, SMILES [NH3+]CCCC[C@H]([NH3+])C(=O)[O-]
- (3R)-3-isocyanylbutanoyl-[ACP] (MNXM1563401; rheaG:18456)
- ATP (MNXM3; chebi:30616), C10H12N5O13P3, charge -4, SMILES NC1=NC=NC2=C1N=CN2[C@@H]1O[C@H](COP(=O)([O-])OP(=O)([O-])OP(=O)([O-])[O-])[C@@H](O)[C@H]1O
- NADPH (MNXM738702; chebi:57783), C21H26N7O17P3, charge -4, SMILES NC(=O)C1=CN([C@@H]2O[C@H](COP(=O)([O-])OP(=O)([O-])OC[C@H]3O[C@@H](N4C=NC5=C4N=CN=C5N)[C@H](OP(=O)([O-])[O-])[C@@H]3O)[C@@H](O)[C@H]2O)C=CC1

The same reaction in each source database:
- Rhea 75547: 2 (3R)-3-isocyanylbutanoyl-[ACP] + L-lysine + 2 NADPH + ATP = (2S)-2,6-bis[(3R)-3-isocyanobutanamido]hexan-1-ol + 2 holo-[ACP] + AMP + diphosphate + 2 NADP(+)
